Relations of Homo sapiens 3-oxotetradecanoyl-CoA in Recon X, through Pathway Commons
These relations were computed from reaction records, so a cited paper may support only one of the underlying steps.

3-oxotetradecanoyl-CoA is produced from (S)-3-hydroxytetradecanoyl-CoA [PMID 1550553, 1651711, 7150615, 8188243, 8687463, 9553139 and 2 more].
3-oxotetradecanoyl-CoA is used to produce acetyl-CoA(4-) [PMID 1121274, 1550553, 1679347, 3194209, 6378901, 8241273]; lauroyl-CoA(4-) [PMID 1121274, 1550553, 1679347, 3194209, 6378901, 8241273].
3-oxotetradecanoyl-CoA reacts with coenzyme A(4-) [PMID 1121274, 1550553, 1679347, 3194209, 6378901, 8241273].